Pathway figure: Lead-exposure associated miRNAs in humans and Alzheimer’s disease as potential biomarkers of the disease and disease processes
Paper: Lead-exposure associated miRNAs in humans and Alzheimer’s disease as potential biomarkers of the disease and disease processes. Qingfeng Wen, et al. Sci Rep. 2022;12:15966. PMC9509380, F1

Caption: Workflow of the study. (1) We explored heavy metal (lead and cadmium) associated miRNAs in blood from a general population derived from the NSHDS by using feature selection and linear mixed model. (2) The resulting miRNAs were validated for expression in human brain by data from Memories, and publicly available dataset with larger sample size for different brain regions was used as additional validation and checked for differential expression. Subsequently, we derived experimentally validated gene targets for these miRNAs, which were also validated for expression in human brain (data derived from the Memories project). Next, we selected gene targets that showed an association with the identified miRNAs in transcriptomics data of NSHDS by using linear mixed model, and selected AD related gene targets based on the transcriptomics data of Memories project by using feature selection. (3) The identified gene targets were subjected to pathway analysis to elucidate molecular mechanisms of heavy metal-associated miRNAs. Moreover, we performed network analysis to interpret complex miRNAs-TFs-targets regulation.
